Automatic matches of the figure's words to Homo sapiens gene names (unchecked): BAX, MTOR, CDK1, CDK12, CCND1, CDK4

Caption: Proposed mechanisms for the cytotoxic effects of Sch B on mouse AML-12 and RAW 264.7 cells.Notes: Sch B induces cell cycle arrest with up-regulation of the expression level of p27 Kip1 and Chk1, and down-regulation of the expression level of cyclin D1 and CDK2. Furthermore, Sch B induces the release of cytochrome c from mitochondria to cytosol, which promotes cleavage of caspase 3 and PARP, and leads to apoptosis. In addition, Sch B induces remarkable autophagy with the involvement of PI3K/Akt/mTOR signaling pathway in AML-12 and RAW 264.7 cells. The red ovals indicate key downstream targets of Sch B. The triangle means the balance of two key proteins.Abbreviations: p, phosphorylated; Sch B, schisandrin B; PI3K, phosphatidylinositol 3-kinase; Akt, protein kinase B; mTOR, mammalian target of rapamycin; AMPK, 5′-adenosine monophosphate-activated protein kinase; LC3-I, cytosolic microtubule-associated protein 1A/1B-light chain 3; LC3-II, LC3-phosphatidylethanolamine conjugate; CDK, cyclin-dependent kinase; Chk1, checkpoint kinase 1; PARP, poly-adenosine diphosphate-ribose polymerase; Bcl-2, B-cell lymphoma 2; Bax, Bcl-2-like protein 4/Bcl-2-associated X protein.
Paper: Schisandrin B inhibits cell growth and induces cellular apoptosis and autophagy in mouse hepatocytes and macrophages: implications for its hepatotoxicity. Yi Zhang, et al. Drug Des Devel Ther. 2015;9:2001-2027. PMC4403607, F12
Pathway figure: Schisandrin B inhibits cell growth and induces cellular apoptosis and autophagy in mouse hepatocytes and macrophages: implications for its hepatotoxicity.
